MNXR175155: xenobiotic-transporting ATPase

Reaction: H(+) [side 1] + ADP [side 1] + kanamycin X [side 2] + phosphate [side 1] = ATP [side 1] + kanamycin X [side 1] + H2O [side 1]
Mass and charge balanced. Transport between compartments.
Compounds:
- H(+) (MNXM1; mnx:PROTON), H, charge 1, SMILES [H+]
- ADP (MNXM40333; chebi:456216), C10H12N5O10P2, charge -3, SMILES NC1=NC=NC2=C1N=CN2[C@@H]1O[C@H](COP(=O)([O-])OP(=O)([O-])[O-])[C@@H](O)[C@H]1O
- kanamycin X (MNXM58923; chebi:72756), C18H38N3O12, charge 3, SMILES [NH3+][C@@H]1[C@@H](O)[C@@H](O[C@@H]2[C@@H](O)[C@H](O[C@H]3O[C@H](CO)[C@@H](O)[C@H](O)[C@H]3O)[C@@H]([NH3+])C[C@H]2[NH3+])O[C@H](CO)[C@H]1O
- phosphate (MNXM9; chebi:43474), HO4P, charge -2, SMILES [H]OP(=O)([O-])[O-]
- ATP (MNXM3; chebi:30616), C10H12N5O13P3, charge -4, SMILES NC1=NC=NC2=C1N=CN2[C@@H]1O[C@H](COP(=O)([O-])OP(=O)([O-])OP(=O)([O-])[O-])[C@@H](O)[C@H]1O
- H2O (WATER; mnx:WATER), H2O, charge 0, SMILES [H]O[H]
EC numbers: 3.6.3.44 (Transferred entry: 7.6.2.2)

The same reaction in each source database:
- ModelSEED rxn18853 (xenobiotic-transporting ATPase; 3.6.3.44-RXN.ce.metaexp.CPD-4824_CPD-4824; ATP phosphohydrolase (steroid-exporting); ATP phosphohydrolase (xenobiotic-exporting); MDR protein; P-glycoprotein; PDR protein; multidrug-resistance protein; pleiotropic-drug-resistance protein; steroid-transporting ATPase): H2O [inside] + ATP [inside] + kanamycin X [inside] = ADP [inside] + Phosphate [inside] + H+ [inside] + kanamycin X [outside]
